MNXR146306: L-rhamnose isomerase

Reaction: L-rhamnulose = L-rhamnose
Mass and charge balanced.
EC numbers: 5.3.1.14 (L-rhamnose isomerase)

The same reaction in each source database:
- SABIO-RK 2372: L-Rhamnose = L-Rhamnulose
